Organism: Homo sapiens
Source: ICELLNET, role

Members (625):
ADAM17, ADAM28, ADAM9, ADCYAP1, ADGRE5, ADM, AGT, ALKAL1, ALKAL2, AMH, ANG, ANGPT1, ANGPT2, ANGPT4, ANGPTL3, ANPEP, ANXA1, ANXA2, APELA, APLN, APLP2, APOB, APOE, APP, AREG, ARTN, AVP, BAG6, BGN, BMP10, BMP15, BMP2, BMP4, BMP5, BMP6, BMP7, BMP8A, BMP8B, BSG, BST2, BTC, BTLA, C1QA, C1QL1, C1QL2, C1QL3, C1QL4, C3, C4A, C4BPA
CADM1, CADM3, CALCA, CALCB, CALR, CCL1, CCL11, CCL13, CCL14, CCL15, CCL16, CCL17, CCL18, CCL19, CCL2, CCL20, CCL21, CCL22, CCL23, CCL24, CCL25, CCL26, CCL27, CCL28, CCL3, CCL3L1, CCL4, CCL4L1, CCL5, CCL7, CCL8, CCN1, CD14, CD160, CD1B, CD1D, CD200, CD209, CD24, CD248, CD274, CD34, CD40LG, CD44, CD47, CD48, CD52, CD58, CD59, CD6
CD70, CD72, CD80, CD84, CD86, CD93, CD99, CDH1, CEACAM1, CEACAM5, CEACAM6, CELSR2, CELSR3, CFH, CHL1, CLCF1, CLEC1B, CLEC2A, CLEC2B, CLEC2D, CLEC4G, CLEC4M, CNTF, CNTN1, COL10A1, COL11A1, COL11A2, COL12A1, COL13A1, COL14A1, COL15A1, COL16A1, COL17A1, COL18A1, COL19A1, COL1A1, COL1A2, COL20A1, COL21A1, COL22A1, COL24A1, COL26A1, COL27A1, COL28A1, COL2A1, COL3A1, COL4A1, COL4A2, COL4A3, COL4A4
COL4A5, COL4A6, COL5A1, COL5A2, COL5A3, COL6A1, COL6A2, COL6A3, COL6A5, COL6A6, COL7A1, COL8A1, COL8A2, COL9A1, COL9A2, COL9A3, CRLF1, CSF1, CSF2, CSF3, CSPG4, CTF1, CX3CL1, CXCL1, CXCL10, CXCL11, CXCL12, CXCL13, CXCL14, CXCL16, CXCL2, CXCL3, CXCL5, CXCL6, CXCL8, CXCL9, DCN, DEFB1, DEFB103B, DEFB106B, DEFB4A, DLK1, DLL1, DLL3, DLL4, DSC1, DSC2, DSC3, DSCAM, DSCAML1
EBI3, EDA, EDIL3, EDN1, EDN2, EDN3, EFEMP1, EFNA1, EFNA2, EFNA3, EFNA4, EFNA5, EFNB1, EFNB2, EFNB3, EGF, EPGN, EPO, EREG, ESAM, EZR, F11R, F13A1, FAM3C, FASLG, FBN1, FCER2, FGA, FGB, FGF1, FGF10, FGF16, FGF17, FGF18, FGF19, FGF2, FGF20, FGF21, FGF22, FGF23, FGF3, FGF4, FGF5, FGF6, FGF7, FGF8, FGF9, FGFR1, FGG, FGL1
FLRT1, FLRT2, FLRT3, FLT3LG, FN1, FSTL1, GAL, GAS1, GAS6, GAST, GDF1, GDF10, GDF11, GDF15, GDF2, GDF3, GDF5, GDF6, GDF7, GDF9, GDNF, GH1, GH2, GLG1, GP1BA, GPI, GREM1, GRN, GRP, GUCA2A, GZMB, HAVCR1, HBEGF, HGF, HHLA2, HLA-A, HLA-B, HLA-C, HLA-DPA1, HLA-DPB1, HLA-DQA1, HLA-DQA2, HLA-DQB1, HLA-DQB2, HLA-DRA, HLA-DRB1, HLA-DRB3, HLA-DRB4, HLA-DRB5, HLA-E
HLA-F, HLA-G, HMGB1, HP, HSPG2, IAPP, ICAM1, ICAM2, ICAM3, ICAM4, ICAM5, ICOSLG, IFNA10, IFNA13, IFNA14, IFNA16, IFNA17, IFNA2, IFNA21, IFNA4, IFNA5, IFNA6, IFNA7, IFNA8, IFNB1, IFNE, IFNG, IFNK, IFNL1, IFNL2, IFNL3, IFNW1, IGF1, IGF2, IGFBP7, IGFBPL1, IGHG1, IGLC1, IGSF11, IHH, IL10, IL11, IL12A, IL12B, IL13, IL15, IL16, IL17A, IL17B, IL17C
IL17F, IL18, IL19, IL1A, IL1B, IL1F10, IL1RAP, IL1RAPL1, IL1RAPL2, IL1RN, IL2, IL20, IL21, IL22, IL23A, IL24, IL25, IL26, IL27, IL3, IL31, IL32, IL33, IL34, IL36A, IL36B, IL36G, IL36RN, IL37, IL4, IL5, IL6, IL7, IL9, INHBA, INHBB, INS, ITGA5, ITGAV, ITGB1, ITGB3, ITGB5, JAG1, JAG2, JAM2, JAM3, JAML, KISS1, KITLG, KMT2E
L1CAM, LAIR1, LAMA2, LAMA5, LCN1, LECT2, LEP, LGALS1, LGALS3, LGALS9, LIF, LPAR1, LRFN1, LRFN2, LRFN3, LRFN4, LRFN5, LRPAP1, LTA, LTB, LTF, LY6H, LY9, MADCAM1, MCAM, MDK, MELTF, MICA, MICB, MIF, MMP2, MMP9, MMRN2, MPZL1, MRC1, MSN, MST1, MSTN, MUC7, NAP1L1, NCAM1, NCR3LG1, NECTIN1, NECTIN2, NECTIN3, NGF, NID1, NLGN1, NMB, NODAL
NRG1, NRG2, NRG3, NRG4, NRN1, NRTN, NRXN1, NRXN2, NRXN3, NTN1, OMG, OSM, OSTN, OXT, PDCD1LG2, PDGFA, PDGFB, PDGFC, PDGFD, PECAM1, PF4, PF4V1, PGF, PI16, PLAU, PLAUR, PLG, PLTP, PODXL, PODXL2, PPBP, PRG4, PRL, PRNP, PROS1, PSAP, PSG7, PSG9, PSPN, PTH, PTHLH, PTN, PTPRC, PTPRK, PTPRM, PVR, RAET1E, RARRES2, RELN, RNASE2
RNASET2, RPS19, RSPO1, RSPO2, RSPO3, RSPO4, RTN4R, RTN4RL1, RTN4RL2, S100A8, S100A9, SAA1, SCD5, SCRG1, SDC1, SDC2, SELPLG, SEMA3A, SEMA3B, SEMA3C, SEMA3E, SEMA3F, SEMA3G, SEMA4A, SEMA4B, SEMA4C, SEMA4D, SEMA5A, SEMA6A, SEMA6B, SEMA6D, SEMA7A, SERPINE1, SERPINF1, SERPING1, SERTAD1, SFTPA1, SFTPA2, SFTPD, SHANK1, SHANK2, SHH, SIGLEC1, SIGLEC15, SIGLEC9, SLAMF1, SLAMF6, SLIT1, SLITRK4, SLPI
SMOC1, SOST, SPINK1, SPON2, SPP1, SPX, TAFA2, TAX1BP3, TENM1, TENM2, TENM3, TENM4, TFPI, TGFA, TGFB1, TGFB2, TGFB3, TGFBR3, TGM2, THBS1, THPO, THY1, TIE1, TIMP1, TIMP2, TIMP3, TNC, TNF, TNFSF10, TNFSF11, TNFSF12, TNFSF13, TNFSF13B, TNFSF14, TNFSF15, TNFSF18, TNFSF4, TNFSF8, TNFSF9, TSLP, TSPAN1, TXLNA, ULBP1, ULBP2, ULBP3, UNC5D, VCAM1, VCAN, VEGFA, VEGFB
VEGFC, VEGFD, VTN, VWC2L, VWF, WFIKKN2, WNT1, WNT10A, WNT10B, WNT2, WNT2B, WNT3, WNT3A, WNT4, WNT5A, WNT5B, WNT7A, WNT7B, WNT8A, WNT8B, WNT9A, WNT9B, XCL1, XCL2, ZG16B

Category: ligand